Relations of Homo sapiens DIS3L2 in Comparative Toxicogenomics Database, through Pathway Commons

DIS3L2 is affected by (+)-catechin [PMID 24763279]; Aflatoxin B2 alpha [PMID 30157460]; FR900359 [PMID 37730182]; N(alpha)-methyl-L-tryptophan [PMID 31054353]; acrolein [PMID 32699268]; acrylamide [PMID 32763439]; alpha-pinene [PMID 32699268]; aristolochic acid A [PMID 33212167]; benzo[a]pyrene [PMID 19770486, 20106945, 21632981, 21715664, 22316170, 27901495 and 1 more]; benzo[a]pyrene diol epoxide I [PMID 26238291]; butanal [PMID 26079696]; caffeine [PMID 35688186]; calcitriol [PMID 21592394]; cisplatin [PMID 22023808, 27594783]; cobalt dichloride [PMID 19320972, 24386269]; copper(II) sulfate [PMID 19549813]; coumarin [PMID 35688186]; dicrotophos [PMID 28302478]; doxorubicin [PMID 29803840]; ivermectin [PMID 32959892]; methylmercury chloride [PMID 28001369]; ochratoxin A [PMID 22124623]; ozone [PMID 32699268]; sodium arsenite [PMID 29319823]; sunitinib [PMID 31533062].
DIS3L2 is affected by testosterone [PMID 21592394]; volatile organic compound [PMID 32699268].